iminosuccinate + H2O = oxaloacetate + NH4(+)
Rhea reaction RHEA:62116

Left side:
- iminosuccinate [iminoaspartate(1−)]: CHEBI:77875; formula C4H4NO4, charge -1; SMILES [NH2+]=C(CC(=O)[O-])C(=O)[O-]
- H2O [water]: CHEBI:15377; formula H2O, charge 0; SMILES O
Right side:
- oxaloacetate [oxaloacetate(2−)]: CHEBI:16452; formula C4H2O5, charge -2; SMILES O=C([O-])CC(=O)C(=O)[O-]
- NH4(+) [ammonium]: CHEBI:28938; formula H4N, charge 1; SMILES [NH4+]
Reaction SMILES (left to right): [NH2+]=C(CC(=O)[O-])C(=O)[O-].[H]O[H]>>O=C([O-])CC(=O)C(=O)[O-].[H][N+]([H])([H])[H]
Status: approved, chemically balanced.
Cross-references: MetaCyc RXN-9771
Comment: RHEA:62116 part of RHEA:11784 RHEA:62116 part of RHEA:11788 This reaction can occur spontaneously.

Literature: PMID:31723261
